Category: NEURONOPATHY, DISTAL HEREDITARY MOTOR, TYPE V
Organism: Homo sapiens
Source: DisGeNet, disease

Members (3):
BSCL2, GARS1, REEP1